Organism: Mus musculus

Ligands in cell-cell communication lists:
1. gamma-Aminobutyric acid: listed by MEBOCOST; metabolite transporter

Receptor: Slc6a13
Protein name: Sodium- and chloride-dependent GABA transporter 2